Pathway figure: VEGFA-VEGFR2 signaling pathways and their pharmacological inhibition occur across the glomerular filtration barrier
Paper: Therapeutic Inhibition of VEGF Signaling and Associated Nephrotoxicities. Chelsea C. Estrada, et al. J Am Soc Nephrol. 2019 Feb;30(2):187-200. PMC6362621, F1
Automatic matches of the figure's words to Homo sapiens gene names (unchecked): VEGFA, 100187907, BRAF, MTOR

Caption: VEGFA-VEGFR2 signaling pathways and their pharmacological inhibition occur across the glomerular filtration barrier. VEGFA is released from podocytes and binds to its receptor (VEGFR2) on glomerular endothelial cells. (i) Bevacizumab and ranibizumab are mAbs against VEGFA and inhibit angiogenesis through IgG antibody interaction with all of its isoforms. (ii) Aflibercept is a recombinant fusion protein comprising binding domains for VEGFR1 and VEGFR2 attached to the Fc portion of human IgG1, and acts as a soluble decoy receptor or “VEGF trap.” (iii) Ramucirumab is a fully humanized IgG1 mAb that specifically inhibits VEGFR2 by targeting its extracellular domain. (iv) TKIs such as sunitinib, pazopanib, sorafenib, and axitinib target VEGFR2, as well as interfere with the activity of additional RTKs such as PDGF receptor, fibroblast growth factor receptor, and EGF receptor, which all share a similar structure. (v) Agents such as vemurafenib and dabrafenib have been recently developed to specifically target B-Raf, a component of the intracellular MAPK/ERK intracellular pathway. (vi) mTOR inhibitors such as temsirolimus, ridaforolimus, and everolimus are used across several malignancies and act downstream of the phosphatidylinositide 3-kinase (PI3K)/AKT signal transduction pathway. Ab, antibody; BRAF, B-Raf Proto-Oncogene; EF, endothelial fenestrations; FP, foot process; GBM, glomerular basement membrane; GEnC, glomerular endothelial cell; P, Podocyte.
